Pathway figure: ATF6 branch of the unfolded protein response (UPR)
Paper: Flavivirus-Induced ER Stress and Unfolded Protein Response: A Central Hub Linking Lipid Droplet Remodeling and Viral Replication. Imaan Muhammad, et al. Viruses. 2026 May;18(5). PMC13211393, F5

Caption: The ATF6 branch of the unfolded protein response (UPR). Under basal conditions, the ER stress sensor ATF6 is embedded in the ER membrane in an inactive state through its association with the chaperone BiP/GRP78. During ER stress, accumulation of unfolded proteins in the ER lumen sequesters BiP away from ATF6, enabling ATF6 to dissociate and traffic to the Golgi apparatus. In the Golgi, ATF6 undergoes sequential proteolytic processing by site-1 and site-2 proteases (S1P and S2P), releasing the cytosolic, transcriptionally active fragment p50ATF6. This fragment translocates to the nucleus, where it induces expression of genes encoding ER chaperones and protein-folding machinery, including BiP (HSPA5), GRP94, calreticulin, and protein disulfide isomerases (PDIs). ATF6 also cooperates with XBP1s to upregulate components of the ER-associated degradation (ERAD) pathway, thereby enhancing protein-folding capacity and preserving ER proteostasis under conditions of cellular stress
